MetaCyc pathway: 5-nitroanthranilate degradation

6 reactions in ModelSEED biochemistry, ordered through shared intermediates.

1. rxn16504 | 5-nitroanthranilate aminohydrolase | NH3 + 5-Nitrosalicylate => H2O + H+ + 5-Nitroanthranilate | EC 3.5.99.8
2. rxn44562 | unnamed reaction | O2 + 5-Nitrosalicylate => H+ + 4-nitro-6-oxohepta-2,4-dienedioate
3. rxn45721 | unnamed reaction | H+ + 4-nitro-6-oxohepta-2,4-dienedioate <=> Nitrite + 2-oxo-3-(5-oxofuran-2-ylidene)propanoate
4. rxn23628 | 2-oxo-3-(5-oxofuran-2-ylidene)propanoate lactonase | H2O + 2-oxo-3-(5-oxofuran-2-ylidene)propanoate <=> H+ + Maleylpyruvate | EC 3.1.1.-, 3.1.1.91
5. rxn02728 | 3-Maleylpyruvate cis-trans-isomerase | Maleylpyruvate <=> 3-Fumarylpyruvate | EC 5.2.1.2, 5.2.1.4; dG'0 -0.0 +/- 0.0 kcal/mol (eQuilibrator)
6. rxn00801 | 3-fumarylpyruvate fumarylhydrolase | H2O + 3-Fumarylpyruvate => Pyruvate + H+ + Fumarate | EC 3.7.1.-, 3.7.1.20, 3.7.1.5

Classes: Nitroaromatic Compound Degradation; Aromatic Compound Degradation; Degradation/Utilization/Assimilation